A KEGG ortholog group

Functional classification
* KEGG Orthology (KO) > Brite Hierarchies > Protein families: genetic information processing > Transcription factors
* Transcription factors > Prokaryotic type > Helix-turn-helix > AraC family

The ortholog described above: AraC family transcriptional regulator, regulator of nimT
KEGG ortholog K25495
Symbol: nimR

Genes in model organisms
* Escherichia coli K-12 MG1655: nimR

Cross-references
* COG: COG2207

References
* Ogasawara H et al. Role of transcription factor NimR (YeaM) in sensitivity control of Escherichia coli to 2-nitroimidazole. FEMS Microbiol Lett 362:1-8 (2015) PMID:25790494
